An enzyme

Name of this enzyme: Transferred to 1.14.19.77
EC 1.14.99.19
Class: Oxidoreductases > Acting on paired donors, with incorporation or reduction of molecular oxygen > Miscellaneous

Comment
  Transferred entry: plasmanylethanolamine desaturase. Now classified as EC 1.14.19.77, plasmanylethanolamine desaturase

History
  EC 1.14.99.19 created 1976, deleted 2020
